trichosetin biosynthetic gene cluster (FunBGCs FBGC00267)

Organism: Fusarium fujikuroi IMI 58289
Core enzymes: PKS-NRPS

Genes, in cluster order
- PKS-NRPS1 (FFUJ_02219; CCT65286.1): polyketide synthase-nonribosomal peptide synthetase PKS-NRPS1
- DA (FFUJ_02220; CCT65287.1): Diels-Alderase DA
- ER (FFUJ_02221; CCT65288.1): trans-acting enoylreductase ER
- TF22 (FFUJ_02222; CCT65289.1): transcription factor TF22
- TF23 (FFUJ_02223; CCT65290.1): transcription factor TF23
- MFS-T (FFUJ_02224; CCT65291.1): major facilitator superfamily transporter MFS-T

References: PMID 28379186, doi:10.3390/toxins9040126